Pathway: IMP biosynthesis via de novo pathway
Organism: Roseiflexus castenholzii (strain DSM 13941 / HLO8)

Class: Purine metabolism

Sub-pathway: 5-amino-1-(5-phospho-D-ribosyl)imidazole-4-carboxamide from 5-amino-1-(5-phospho-D-ribosyl)imidazole-4-carboxylate
Step 1 of 2: Phosphoribosylaminoimidazole-succinocarboxamide synthase, gene purC (Rcas_1843), UniProt A7NKB4, EC 6.3.2.6
  5-amino-1-(5-phospho-D-ribosyl)imidazole-4-carboxylate + L-aspartate + ATP = (2S)-2-[5-amino-1-(5-phospho-beta-D-ribosyl)imidazole-4-carboxamido]succinate + ADP + phosphate + 2 H(+) [RHEA:22628]
  Evidence for the pathway: by sequence model
